4-hydroxyphenylacetate decarboxylase small subunit
KEGG ortholog K18428
Symbol: hpdC
EC: 4.1.1.83

## Functional classification
* KEGG Orthology (KO) > Not Included in Pathway or Brite > Unclassified: metabolism > Enzymes with EC numbers
* Enzymes > 4. Lyases > 4.1  Carbon-carbon lyases > 4.1.1  Carboxy-lyases > 4.1.1.83  4-hydroxyphenylacetate decarboxylase

## Cross-references
* GO: 0043722

## References
* Andrei PI et al. Subunit composition of the glycyl radical enzyme p-hydroxyphenylacetate decarboxylase. A small subunit, HpdC, is essential for catalytic activity. Eur J Biochem 271:2225-30 (2004) doi:10.1111/j.1432-1033.2004.04152.x
